Transcription factor-mediated epigenetic regulation of cell growth and phenotype for biological control and cancer
Transcription factor-mediated epigenetic regulation of cell growth and phenotype for biological control and cancer. Gary S. Stein, et al. Adv Enzyme Regul. ;50(1):160-167. PMC2862808, F3

In normal myeloid progenitors (left side schematic), miR-24 is repressed by Runx1. This activates MAP kinase phosphatase 7 (MKP-7), which in turn blocks the activity of MAP kinase, thus down-regulating myeloid cell proliferation, concomitant with an increase in granulocytic differentiation. In AML patients, the leukemic AML1-ETO occupies the same site in the miR-24 promoter, but activates it. Activation of miR-24 down-regulates MKP-7 and up-regulates down-stream MAPK signaling. Activation of MAPK then leads to activated cell proliferation and inhibited myeloid cell differentiation, hallmarks of leukemia blast cells.

Text mining of the figure suggests these Homo sapiens genes: MAPK3, DUSP16, MAPK14, MAPK8, MAPK10, ESCO2, MAPK12, MAPK13, MAPK1, MAPK11, MAPK9
